MNXR122713: RXN-9220.c

Reaction: S-adenosyl-L-homocysteine + H(+) + menaquinol-6 = S-adenosyl-L-methionine + 2-demethylmenaquinol-6
Mass and charge balanced.
EC numbers: 2.1.1.163 (demethylmenaquinone methyltransferase)

The same reaction in each source database:
- MetaCyc RXN-9220: S-adenosyl-L-methionine + demethylmenaquinol-6 => menaquinol-6 + S-adenosyl-L-homocysteine + H+
- Rhea 44776: 2-demethylmenaquinol-6 + S-adenosyl-L-methionine = menaquinol-6 + S-adenosyl-L-homocysteine + H(+)
- ModelSEED rxn25456 (RXN-9220.c): S-Adenosyl-L-methionine + DMKH2-6 = S-Adenosyl-homocysteine + H+ + Menaquinol6
